Regulated entity: INHBE
Type: protein
Organism: Homo sapiens
Identifier: P58166
Protein name: Inhibin beta E chain

Curated causal relations that act on it:
- ZNF804A (Zinc finger protein 804A) increases the expression of INHBE by transcriptional regulation.
  Evidence (PMID 23434502; Homo sapiens, HEK-293 cell): ZNF804A has been implicated in susceptibility to schizophrenia by several genome-wide association studies (GWAS), follow-up association studies and meta-analyses. ZNF804A was identified as a schizophrenia-associated gene by GWAS and was predicted to play a role in DNA binding and transcription To identify the genes that are affected by ZNF804A, we manipulated the expression of the ZNF804A protein in HEK293 human embryonic kidney cell lines and performed a cDNA microarray analysis followed by qPCR. We found that ZNF804A-overexpression up-regulated four genes (ANKRD1, INHBE, PIK3AP1, and DDIT3) and down-regulated three genes (CLIC2, MGAM, and BIRC3).